Relations of Homo sapiens CDK5 in Comparative Toxicogenomics Database, through Pathway Commons
Gene-to-gene relations here were derived automatically, often by joining two papers through a shared chemical. They need not mean that one gene acts on the other.

CDK5 changes the state of EIF2AK3 [PMID 29705343]; MAPT [PMID 7706316, 8318230, 8506352, 8858002, 8930358, 8999860 and 278 more].
CDK5 controls expression of CASP12 [PMID 29705343]; CD3D [PMID 29705343].
CDK5 has its state changed by AQP7 [PMID 11972053, 32406909]; AQP9 [PMID 11972053, 19341753, 32406909]; AS3MT [PMID 28537708, 32406909]; CTSL [PMID 23968587, 32406909]; GSTO1 [PMID 16930657, 32406909]; PNP [PMID 12928150, 19248796, 32406909]; SLCO1B1 [PMID 16479312, 32406909].
CDK5 is affected by 17beta-estradiol [PMID 31614463]; Arsenic [PMID 20654705, 25304211]; N-methyl-N'-nitro-N-nitrosoguanidine [PMID 12634122]; T-2 toxin [PMID 34581912]; acrylamide [PMID 32763439]; all-trans-retinoic acid [PMID 16149052]; antimycin A [PMID 33512557]; arsenite(3-) [PMID 32406909]; atrazine [PMID 22378314]; azoxystrobin [PMID 33512557]; cannabidiol [PMID 27918106, 28025562]; carbamazepine [PMID 24752500]; chlorpromazine [PMID 15924885]; cisplatin [PMID 27392435]; cobalt dichloride [PMID 19376846]; copper(II) sulfate [PMID 19549813]; curcumin [PMID 26409325]; cyclosporin A [PMID 20106945, 25562108]; deguelin [PMID 33512557]; diclofenac [PMID 24752500]; diethylstilbestrol [PMID 15766595]; disodium selenite [PMID 16705456]; genistein [PMID 16149052, 22228119]; hydrogen peroxide [PMID 20044591]; isotretinoin [PMID 20436886].
CDK5 is affected by ivermectin [PMID 32959892]; lycopene [PMID 17337101]; methamphetamine [PMID 29705343, 32278788]; paracetamol [PMID 29067470, 33387578]; ritonavir [PMID 19386116]; rotenone [PMID 33512557]; sarin [PMID 19522546]; seliciclib [PMID 11268215, 15741232, 20504213]; simvastatin [PMID 19461118]; sodium arsenite [PMID 17879257, 28589171, 33939924]; sunitinib [PMID 31533062]; thifluzamide [PMID 33512557]; tunicamycin [PMID 22378314]; valproic acid [PMID 23179753, 25979313, 27188386, 28001369, 29154799].
CDK5 is in a complex with CAPRIN1; G3BP1.